Pathway figure: Lactate is a signaling molecule in cancer and endothelial cells
Paper: Monocarboxylate transporters in cancer. Valéry L. Payen, et al. Mol Metab. 2020 Mar;33:48-66. PMC7056923, F3
Possible Homo sapiens genes, matched automatically to the figure's text: NDRG3, MTOR, EGFR
Possible Mus musculus genes, matched automatically to the figure's text: Ndrg3, mct1, Mtor, Egfr

Caption: Lactate is a signaling molecule in cancer and endothelial cells. The cartoon depicts on endothelial cell in close proximity of an oxidative cancer cell, and a hypoxic/glycolytic cancer cell is further away. Lactate is produced from glucose in the hypoxic/glycolytic cancer cell, and intracellular lactate activates a NDRG3-Raf-ERK1/2 tumor growth-promoting pathway. Once exported (usually a MCT4-dependent process), lactate diffuses along its concentration gradient and influences the oxidative cancer cell and the endothelial cell. Extracellular lactate can bind to lactate receptor GPR81 in the oxidative cancer cell, supporting mitochondrial biogenesis, lactate transport and signaling. It can also enter into the cell (usually a MCT1-dependent process), where it promotes pro-angiogenic signaling and glutaminolysis. Similarly, the endothelial cell expresses MCT1 and can therefore take up lactate. There, lactate triggers additional pro-angiogenic pathways. Plain lines and dotted lines represent well-established and presumptive cascades, respectively. + refers to stimulation. For abbreviations, see list.
